MAP3K10 (mitogen-activated protein kinase kinase kinase 10)
Homo sapiens, iPTMnet

Substrates (phosphorylation sites) (4):
- CEACAM1 (CEA cell adhesion molecule 1): S508 (HPRD); PMID 11850617
- TCF3 (transcription factor 3): S341 (SIGNOR); S352 (SIGNOR); S359 (SIGNOR); S379 (SIGNOR); T355 (SIGNOR); PMID 19801649
- DYRK2 (dual specificity tyrosine phosphorylation regulated kinase 2): S449 (neXtProt); T381 (neXtProt); S449 (UniProt); T381 (UniProt); PMID 18455992
- MAP2K4 (mitogen-activated protein kinase kinase 4): T261 (neXtProt); PMID 9182538
